RHEA:47592: a ganglioside GQ1c (d18:1(4E)) + CMP-N-acetyl-beta-neuraminate = a ganglioside GP1c (d18:1(4E)) + CMP + H(+)

Left side:
- a ganglioside GQ1c (d18:1(4E)) [α-Neu5Ac-(2→3)-β-Gal-(1→3)-β-GalNAc-(1→4)-[α-Neu5Ac-(2→8)-α-Neu5Ac-(2→8)-α-Neu5Ac-(2→3)]-β-Gal-(1→4)-β-Glc-(1↔1')-Cer(4−)]: CHEBI:87791; formula C89H143N6O55R, charge -4; SMILES *C(=O)N[C@@H](CO[C@@H]1O[C@H](CO)[C@@H](O[C@@H]2O[C@H](CO)[C@H](O[C@@H]3O[C@H](CO)[C@H](O)[C@H](O[C@@H]4O[C@H](CO)[C@H](O)[C@H](O[C@]5(C(=O)[O-])C[C@H](O)[C@@H](NC(C)=O)[C@H]([C@H](O)[C@H](O)CO)O5)[C@H]4O)[C@H]3NC(C)=O)[C@H](O[C@]3(C(=O)[O-])C[C@H](O)[C@@H](NC(C)=O)[C@H]([C@H](O)[C@@H](CO)O[C@]4(C(=O)[O-])C[C@H](O)[C@@H](NC(C)=O)[C@H]([C@H](O)[C@@H](CO)O[C@]5(C(=O)[O-])C[C@H](O)[C@@H](NC(C)=O)[C@H]([C@H](O)[C@H](O)CO)O5)O4)O3)[C@H]2O)[C@H](O)[C@H]1O)[C@H](O)/C=C/CCCCCCCCCCCCC
- CMP-N-acetyl-beta-neuraminate [CMP-N-acetyl-β-neuraminate(2−)]: CHEBI:57812; formula C20H29N4O16P, charge -2; SMILES CC(=O)N[C@H]1[C@H]([C@H](O)[C@H](O)CO)O[C@](OP(=O)([O-])OC[C@H]2O[C@@H](n3ccc(N)nc3=O)[C@H](O)[C@@H]2O)(C(=O)[O-])C[C@@H]1O
Right side:
- a ganglioside GP1c (d18:1(4E)) [α-Neu5Ac-(2→8)-α-Neu5Ac-(2→3)-β-Gal-(1→3)-β-GalNAc-(1→4)-[α-Neu5Ac-(2→8)-α-Neu5Ac-(2→8)-α-Neu5Ac-(2→3)]-β-Gal-(1→4)-β-Glc-(1↔1')-Cer(5−)]: CHEBI:87792; formula C100H159N7O63R, charge -5; SMILES *C(=O)N[C@@H](CO[C@@H]1O[C@H](CO)[C@@H](O[C@@H]2O[C@H](CO)[C@H](O[C@@H]3O[C@H](CO)[C@H](O)[C@H](O[C@@H]4O[C@H](CO)[C@H](O)[C@H](O[C@]5(C(=O)[O-])C[C@H](O)[C@@H](NC(C)=O)[C@H]([C@H](O)[C@@H](CO)O[C@]6(C(=O)[O-])C[C@H](O)[C@@H](NC(C)=O)[C@H]([C@H](O)[C@H](O)CO)O6)O5)[C@H]4O)[C@H]3NC(C)=O)[C@H](O[C@]3(C(=O)[O-])C[C@H](O)[C@@H](NC(C)=O)[C@H]([C@H](O)[C@@H](CO)O[C@]4(C(=O)[O-])C[C@H](O)[C@@H](NC(C)=O)[C@H]([C@H](O)[C@@H](CO)O[C@]5(C(=O)[O-])C[C@H](O)[C@@H](NC(C)=O)[C@H]([C@H](O)[C@H](O)CO)O5)O4)O3)[C@H]2O)[C@H](O)[C@H]1O)[C@H](O)/C=C/CCCCCCCCCCCCC
- CMP [cytidine 5'-monophosphate(2−)]: CHEBI:60377; formula C9H12N3O8P, charge -2; SMILES Nc1ccn([C@@H]2O[C@H](COP(=O)([O-])[O-])[C@@H](O)[C@H]2O)c(=O)n1
- H(+) [hydron]: CHEBI:15378; formula H, charge 1; SMILES [H+]
Reaction SMILES (left to right): *C(=O)N[C@@H](CO[C@@H]1O[C@H](CO)[C@@H](O[C@@H]2O[C@H](CO)[C@H](O[C@@H]3O[C@H](CO)[C@H](O)[C@H](O[C@@H]4O[C@H](CO)[C@H](O)[C@H](O[C@]5(C(=O)[O-])C[C@H](O)[C@@H](NC(C)=O)[C@]([H])([C@H](O)[C@H](O)CO)O5)[C@H]4O)[C@H]3NC(C)=O)[C@H](O[C@]3(C(=O)[O-])C[C@H](O)[C@@H](NC(C)=O)[C@]([H])([C@H](O)[C@@H](CO)O[C@]4(C(=O)[O-])C[C@H](O)[C@@H](NC(C)=O)[C@]([H])([C@H](O)[C@@H](CO)O[C@]5(C(=O)[O-])C[C@H](O)[C@@H](NC(C)=O)[C@]([H])([C@H](O)[C@H](O)CO)O5)O4)O3)[C@H]2O)[C@H](O)[C@H]1O)[C@H](O)/C=C/CCCCCCCCCCCCC.[H][C@@]1([C@H](O)[C@H](O)CO)O[C@](OP(=O)([O-])OC[C@H]2O[C@@H](N3C=CC(N)=NC3=O)[C@H](O)[C@@H]2O)(C(=O)[O-])C[C@H](O)[C@H]1NC(C)=O>>*C(=O)N[C@@H](CO[C@@H]1O[C@H](CO)[C@@H](O[C@@H]2O[C@H](CO)[C@H](O[C@@H]3O[C@H](CO)[C@H](O)[C@H](O[C@@H]4O[C@H](CO)[C@H](O)[C@H](O[C@]5(C(=O)[O-])C[C@H](O)[C@@H](NC(C)=O)[C@]([H])([C@H](O)[C@@H](CO)O[C@]6(C(=O)[O-])C[C@H](O)[C@@H](NC(C)=O)[C@]([H])([C@H](O)[C@H](O)CO)O6)O5)[C@H]4O)[C@H]3NC(C)=O)[C@H](O[C@]3(C(=O)[O-])C[C@H](O)[C@@H](NC(C)=O)[C@]([H])([C@H](O)[C@@H](CO)O[C@]4(C(=O)[O-])C[C@H](O)[C@@H](NC(C)=O)[C@]([H])([C@H](O)[C@@H](CO)O[C@]5(C(=O)[O-])C[C@H](O)[C@@H](NC(C)=O)[C@]([H])([C@H](O)[C@H](O)CO)O5)O4)O3)[C@H]2O)[C@H](O)[C@H]1O)[C@H](O)/C=C/CCCCCCCCCCCCC.NC1=NC(=O)N([C@@H]2O[C@H](COP(=O)([O-])[O-])[C@@H](O)[C@H]2O)C=C1.[H+]
Status: approved, chemically balanced.
Specific form of: a ganglioside GQ1c + CMP-N-acetyl-beta-neuraminate = a ganglioside GP1c + CMP + H(+) (RHEA:80031)

Enzymes curated in Swiss-Prot (4 proteins, 4 organisms):
- Rattus norvegicus (Rat): St8sia5, Alpha-2,8-sialyltransferase 8E (Q6ZXC8; physiological direction left-to-right; experimental; PMID:1606358)
- Homo sapiens (Human): ST8SIA5, Alpha-2,8-sialyltransferase 8E (O15466; physiological direction left-to-right; by similarity)
- Mus musculus (Mouse): St8sia5, Alpha-2,8-sialyltransferase 8E (P70126; physiological direction left-to-right; by similarity)
- Pan troglodytes (Chimpanzee): ST8SIA5, Alpha-2,8-sialyltransferase 8E (P61646; physiological direction left-to-right; by similarity)

Literature: PMID:1606358
